a (MGI:MGI:87853)
Organism: Mus musculus
Type: Gene Ontology causal activity model

Annotated activities:
- a has melanocortin receptor binding; input Mc1r [physical interaction: PMID 9454589]
- a acts causally upstream of or within epigenetic regulation of gene expression [mutant phenotype: PMID 12601169]
- a acts causally upstream of or within melanosome organization [mutant phenotype: PMID 9548375]
- a acts causally upstream of or within melanosome transport [mutant phenotype: PMID 9548375]
- a acts causally upstream of or within epigenetic programming in the zygotic pronuclei [mutant phenotype: PMID 12601169]
- a acts causally upstream of or within generation of precursor metabolites and energy [genetic interaction: PMID 12177191]
- a acts causally upstream of or within adult feeding behavior [genetic interaction: PMID 17873059]
- a acts causally upstream of or within melanin biosynthetic process [mutant phenotype: PMID 7665913]
- a acts causally upstream of or within pigmentation [mutant phenotype: PMID 17247639]
- a has protein binding; input Atrn [physical interaction: PMID 11137996]
- a has type 3 melanocortin receptor binding; input Mc3r [physical interaction: PMID 9454589]
- a has type 4 melanocortin receptor binding; input Mc4r [physical interaction: PMID 9454589]